A biosynthetic gene cluster
Organism: Streptomyces yanglinensis (NCBI taxon 310779)
Biosynthetic class: PKS
Locus: FNVU01000018.1, positions 87408-114129
Annotation: completeness unknown, quality questionable.

Genes, in cluster order
- SAMN05216223_11887 (SEG87385.1; 299 aa, + strand): Glyoxylase, beta-lactamase superfamily II
- SAMN05216223_11888 (SEG87392.1; 177 aa, - strand): Protein N-acetyltransferase, RimJ/RimL family. predicted role: biosynthetic, additional
- SAMN05216223_11889 (SEG87398.1; 522 aa, + strand): 2-polyprenyl-6-methoxyphenol hydroxylase. predicted role: biosynthetic, additional
- SAMN05216223_11890 (SEG87404.1; 267 aa, - strand): NAD(P)-dependent dehydrogenase, short-chain alcohol dehydrogenase family. predicted role: biosynthetic, additional; domain order PKS_KR
- SAMN05216223_11891 (SEG87410.1; 368 aa, - strand): NADH dehydrogenase, FAD-containing subunit. predicted role: biosynthetic, additional; domains Pyr_redox_2
- SAMN05216223_11892 (SEG87416.1; 308 aa, + strand): NADPH:quinone reductase. predicted role: biosynthetic, additional; domain order PKS_ER
- SAMN05216223_11893 (SEG87422.1; 254 aa, - strand): hypothetical protein
- SAMN05216223_11894 (SEG87429.1; 504 aa, + strand): bifunctional hydroxylase/dehydrase. predicted role: biosynthetic, additional
- SAMN05216223_11895 (SEG87435.1; 109 aa, + strand): cyclase. predicted role: biosynthetic, additional
- SAMN05216223_11896 (SEG87439.1; 423 aa, + strand): act minimal PKS ketosynthase (KS/KS alpha). predicted role: biosynthetic; domain order PKS_KS(Iterative-KS)
- SAMN05216223_11897 (SEG87444.1; 405 aa, + strand): act minimal PKS chain-length factor (CLF/KS beta). predicted role: biosynthetic; domain order PKS_KS(Iterative-KS)
- SAMN05216223_11898 (SEG87450.1; 89 aa, + strand): act minimal PKS acyl carrier protein. predicted role: biosynthetic, additional; domain order ACP
- SAMN05216223_11899 (SEG87456.1; 277 aa, + strand): ketoreductase. predicted role: biosynthetic, additional; domain order PKS_KR
- SAMN05216223_118100 (SEG87461.1; 326 aa, + strand): aromatase. predicted role: biosynthetic, additional; domain order Polyketide_cyc2 - Polyketide_cyc
- SAMN05216223_118101 (SEG87465.1; 523 aa, + strand): oxygenase/bifunctional oxygenase/reductase. predicted role: biosynthetic, additional
- SAMN05216223_118102 (SEG87471.1; 171 aa, + strand): SnoaL-like domain-containing protein
- SAMN05216223_118103 (SEG87477.1; 336 aa, + strand): Dimerisation domain-containing protein. predicted role: biosynthetic, additional
- SAMN05216223_118104 (SEG87481.1; 225 aa, + strand): Antibiotic biosynthesis monooxygenase
- SAMN05216223_118105 (SEG87485.1; 301 aa, + strand): Flavin-dependent oxidoreductase, luciferase family (includes alkanesulfonate monooxygenase SsuD and methylene tetrahydromethanopterin reductase). predicted role: biosynthetic, additional
- SAMN05216223_118106 (SEG87491.1; 549 aa, + strand): peptide/nickel transport system substrate-binding protein. predicted role: transport
- SAMN05216223_118107 (SEG87496.1; 316 aa, + strand): peptide/nickel transport system permease protein. predicted role: transport
- SAMN05216223_118108 (SEG87502.1; 294 aa, + strand): peptide/nickel transport system permease protein. predicted role: transport
- SAMN05216223_118109 (SEG87509.1; 615 aa, + strand): peptide/nickel transport system ATP-binding protein. predicted role: transport

References: PMID 35384223, doi:10.1002/anie.202202286, doi:10.7164/antibiotics.33.1107

This cluster makes WS-5995 D, WS-5995 B, WS-5995 C, SEK 43 (MIBiG BGC0002712).

Compounds
- WS-5995 D: C20H16O7, 368.0896 Da; SMILES CC(C=C1OC)=CC(C(OC)=O)=C1C2=C(O)C(C3=C(O)C=CC=C3C2=O)=O; structure evidence: Mass spectrometry [doi:10.1002/anie.202202286]; database ids npatlas:NPA033404
- WS-5995 B: C19H14O6, 338.0790 Da; SMILES CC(C=C1OC)=CC(C(O)=O)=C1C2=CC(C3=C(O)C=CC=C3C2=O)=O; bioactivity: Other; structure evidence: Mass spectrometry [doi:10.1002/anie.202202286]; database ids npatlas:NPA016677
- WS-5995 C: C19H14O7, 354.0740 Da; SMILES CC(C=C1OC)=CC(C(O)=O)=C1C2=C(O)C(C3=C(O)C=CC=C3C2=O)=O; structure evidence: Mass spectrometry [doi:10.1002/anie.202202286]; database ids npatlas:NPA018865
- SEK 43: C20H16O7, 368.0896 Da; SMILES O=C1C=C(O)OC(CC2=CC=CC(O)=C2C(C3=C(O)C=C(O)C=C3C)=O)=C1; structure evidence: Mass spectrometry [doi:10.1002/anie.202202286]